DNA IR-double strand breaks and cellular response via ATM (part 1 of 3)
Organism: Homo sapiens. WikiPathways WP3959.
Classified as: disease of cellular proliferation; altered double-strand DNA repair pathway; altered programmed cell death pathway; pathway pertinent to DNA replication and repair, cell cycle, maintenance of genomic integrity, RNA and protein biosynthesis

Wide-ranging correlations are found between the initial physical features of radiation exposure and the possibility of biological consequences. These persist even with the chain of physical, chemical and biological processes that eliminate the majority of the early damage.

Ionizing radiations (IRs) generate hundreds of different simple chemical products in DNA as well multitudes of clustered combinations. The simple products, including single-strand breaks (SSBs), tend to correlate poorly with biological effectiveness. However, when IR produce double-strand breaks (DSBs) in DNA it comes a large rise in relative biological response to cellular damage. In general terms, IRs produce a wide variety of DNA lesions and DSBs are considered to be the major actor responsible for cell death. If unrepaired or improperly repaired, DSBs contribute to chromosomal aberrations, which may lead to human disorders including cancer. The accurate preservation of chromosome continuity in human cells during either DNA replication or repair is critical for preventing the conversion of normal cells to an oncogenic status.

The production of DSBs can be quantified by biochemical techniques, e.g., pulsed field gel electrophoresis (PFGE) and cell imaging, either globally or damage specific, through immunostaining of marker proteins or recruitment of fluorescent proteins to the DNA breaks.

In vertebrate cells, the elimination of DSBs with minimal nucleotide sequence change involves the spatiotemporal orchestration of an apparently endless number of proteins ranging, according to their action, from the nucleotide level to nucleosome organization and chromosome architecture. DSBs trigger a multitude of post-translational modifications that alter both, catalytic activities and the specificity of protein interactions including: phosphorylation, methylation, ubiquitylation, acetylation, and SUMOylation, followed by the turnaround of these changes as repair has been completed.

In mammalian cells, the formation of DSBs initiates a massive global cellular response, either checkpoint signaling and repair or cell death (apoptosis). A major role is that of the MRN (MRE11/RAD50/NBS1) complex binding to DSBs and facilitating the activation of ATM (Ataxia Telangiectasia Mutated) protein, a key PI3K (Phosphatidylinositol 3-kinase) related kinase in the DNA damage response (DDR). At the break site, ATM autophosphorylates, allowing its activation and the following phosphorylation of several substrates in the surrounding chromatin.
The following pathway diagrams the early events of the cellular response after DSBs by IR through the activation of ATM in human cells.

How the pathway is wired:
- RAD50 [nucleus] catalyses MRE11A:RAD50:NBN complex
- MRE11A:RAD50:NBN complex -> [DNA repair] (dashed line)
- MRE11A:RAD50:NBN complex stimulates ATM [nucleus] (PMID 15064416)
- MRE11A:RAD50:NBN complex -> [Damage processing] (dashed line)
- ATM [nucleus] stimulates DCLRE1C [nucleus] (PMID 15468306, 15456891)
- ATM [nucleus] stimulates RAD17 [nucleus] (PMID 11418864, 11687627)
- ATM [nucleus] stimulates RAD9A [nucleus] (PMID 11278446)
- ATM [nucleus] stimulates TERF2 [nucleus] (PMID 16223874)
- ATM [nucleus] stimulates OBFC2B (NABP2) [nucleus] (PMID 18449195)
- ATM [nucleus] stimulates FANCD2 [nucleus] (PMID 12612651)
- ATM [nucleus] -| UPF1 [nucleus] (PMID 18158334)
- ATM [nucleus] stimulates SMC3 [nucleus] (PMID 18442975)
- ATM [nucleus] -> ATM (dashed line; PMID 20932475)
- ATM [nucleus] stimulates NBN [nucleus] (PMID 12861053, 12814430)
- ATM [nucleus] stimulates SMC1A [nucleus] (PMID 11877376)
- ATM [nucleus] stimulates RIF1 (PMID 18077418, 15342490)
- ATM [nucleus] stimulates CHK2 (CHEK2) [nucleus] (PMID 10973490, 9836640, 11298456)
- ATM [nucleus] stimulates H2AX [nucleus] (PMID 16531125, 18285803)
- ATM [nucleus] stimulates ATF2 [nucleus] (PMID 15916964)
- ATM [nucleus] stimulates CHK1 (CHEK1) [nucleus] (PMID 17525332, 11252893)
- ATM [nucleus] stimulates MDC1 [nucleus] (PMID 18006705)
- ATM [nucleus] stimulates E2F1 [nucleus] (stimulated by MCPH1 [nucleus]; PMID 11459832, 18660752)
- ATM [nucleus] stimulates BRCA1 [nucleus] (stimulated by MCPH1 [nucleus]; PMID 11278964, 1055055)
- ATM [nucleus] stimulates ABL1 [nucleus] (PMID 9168116, 15686624)
- ATM [nucleus] stimulates RASSF1 (PMID 19962312)
- ATM [nucleus] stimulates TP53 [nucleus] (SPIKE 00006; PMID 9733514, 9733515, 9843217)
- ATM [nucleus] -| MDM2 [nucleus] (PMID 11331603, 10611322)
- ATM [nucleus] stimulates DNA-PK (PRKDC) [nucleus] (PMID 17189255)
- ATM [nucleus] -| EXO1 [nucleus] (PMID 20019063)
- ATM [nucleus] -| TRIM28 [nucleus] (PMID 17942393, 20424263)
- DCLRE1C [nucleus] -> [DNA repair] (dashed line; PMID 15811628, 15936993)
- RAD17 [nucleus] -> [Cell cycle checkpoint activation] (dashed line; PMID 11687627, 15538388, 15235112)
- RAD9A [nucleus] -> [Cell cycle checkpoint activation] (dashed line; PMID 10713044, 21659603)
- TERF2 [nucleus] -> [DNA repair] (dashed line; PMID 20655466)
- OBFC2B (NABP2) [nucleus] -> [DNA repair] (dashed line; PMID 19605351, 19683501)
- OBFC2B (NABP2) [nucleus] -> [G2/M-phase checkpoint] (dashed line)
- FANCD2 [nucleus] -> BRCA2:FANCD1 (BRCA2) complex (dashed line)
- BRCA2:FANCD1 (BRCA2) complex -> [DNA repair] (dashed line)
- UPF1 [nucleus] -> [mRNA nonsense-mediated decay (NMD)] (dashed line; PMID 21145460, 11163187, 10999600)
- SMC3 [nucleus] catalyses Cohesin [nucleus] (PMID 20634189, 16810316, 21699228, 17273969)
- Cohesin [nucleus] -> [Intra-S-phase checkpoint mediated arrest of cell cycle progression] (dashed line; PMID 16810316)
- ATM modifies TRAF6 (PMID 21872579, 20932475)
- TRAF6 -> ATM:TRAF6 complex
- ATM:TRAF6 complex -> [NFkB activation] (dashed line; PMID 20932475, 21245467)
- [NFkB activation] -> [Cell survival] (dashed line)
- NBN [nucleus] -> MRE11A:RAD50:NBN complex (dashed line)
- NBN [nucleus] catalyses MRE11A:RAD50:NBN complex
- SMC1A [nucleus] catalyses Cohesin [nucleus] (PMID 18832153, 11877376, 21056556)
- RIF1 -> [Intra-S-phase checkpoint mediated arrest of cell cycle progression] (dashed line; PMID 15342490)
- CHK2 (CHEK2) [nucleus] stimulates BRCA1 [nucleus] (PMID 10724175)
- CHK2 (CHEK2) [nucleus] -| CDC25C [nucleus] (PMID 10681541)
- BRCA1 [nucleus] -| ABL1 [nucleus] (PMID 12919958)
- BRCA1 [nucleus] -> [G2/M-phase checkpoint] (dashed line; PMID 11836499)
- ABL1 [nucleus] -| DNA-PK (PRKDC) [nucleus] (PMID 9295282, 9109492, 15686624)
- DNA-PK (PRKDC) [nucleus] -| TRIM28 [nucleus] (PMID 19444312)
- DNA-PK (PRKDC) [nucleus] -> [Damage processing] (dashed line; PMID 14734805, 9435225, 9679063)
- CDC25C [nucleus] -> [M-Phase progression] (dashed line; PMID 8119945)
- H2AX [nucleus] -> MCPH1 [nucleus] (dashed line)
- H2AX [nucleus] catalyses Gamma H2AX:MDC1 complex
- H2AX [nucleus] stimulates MDC1 [nucleus] (PMID 12607005)
- H2AX [nucleus] stimulates MCPH1 [nucleus] (PMID 17599047)
- MCPH1 [nucleus] -> [DNA repair] (dashed line; PMID 12046007, 15220350, 15199523)
- Gamma H2AX:MDC1 complex -> RNF8 [nucleus] (dashed line; PMID 18001824)
- Gamma H2AX:MDC1 complex stimulates BLM [nucleus] + DNA DSBs [nucleus] (PMID 18644834)
- Gamma H2AX:MDC1 complex stimulates NBN [nucleus] (PMID 17963495)
- Gamma H2AX:MDC1 complex stimulates ACTL6A:KAT5 complex (PMID 16904321)
- Gamma H2AX:MDC1 complex -> ACTL6A:KAT5 complex (dashed line; PMID 16904321)
- RNF8 [nucleus] -> [DNA repair] (dashed line; PMID 18001824, 19203579, 18006705, 18001825, 21857671)
- BLM [nucleus] -> [DNA repair] (dashed line; PMID 12019152)
- BLM [nucleus] stimulates TP53 [nucleus] (PMID 15806145)
- TP53 [nucleus] -| CDC25C [nucleus] (PMID 18431400)
- TP53 [nucleus] is required for PCNA [nucleus] (PMID 7915517)
- PCNA [nucleus] -> DNA polymerase delta tetramer (cdc27) [nucleus] (dashed line; PMID 9038370)
- DNA polymerase delta tetramer (cdc27) [nucleus] -> [Damage processing] (dashed line)
- ACTL6A:KAT5 complex -> [DNA repair] (dashed line)
- ACTL6A:KAT5 complex stimulates ATM [nucleus] (PMID 17923702)
- MDC1 [nucleus] stimulates RNF8 [nucleus] (PMID 18001824)
- MDC1 [nucleus] catalyses Gamma H2AX:MDC1 complex (PMID 15201865, 16377563)
- MDC1 [nucleus] stimulates TP53BP1 [nucleus] (PMID 16009723)
- TP53BP1 [nucleus] stimulates TP53 [nucleus] (PMID 17634560)
- MCPH1 [nucleus] stimulates TP53BP1 [nucleus]
- ATF2 [nucleus] -> MRE11A:RAD50:NBN complex (dashed line)
- ATF2 [nucleus] -> [Intra-S-phase checkpoint mediated arrest of cell cycle progression] (dashed line)
- CHK1 (CHEK1) [nucleus] stimulates RAD51 [nucleus] (PMID 18285803)
- CHK1 (CHEK1) [nucleus] -| CDC25C [nucleus] (PMID 10681541)
- RAD51 [nucleus] stimulates RAD52 [nucleus] (PMID 10448035)
- RAD52 [nucleus] -> [DNA repair] (dashed line)
- RAD52 [nucleus] stimulates RAD51 [nucleus] (PMID 10448035)
- E2F1 [nucleus] stimulates RAD51 [nucleus] (PMID 16223874)
- E2F1 [nucleus] stimulates BRCA1 [nucleus] (stimulated by MCPH1 [nucleus]; PMID 18660752, 18319725)
- E2F1 [nucleus] stimulates p73 (TP73) [nucleus] (PMID 11988839, 17488475)
- p73 (TP73) [nucleus] -> [Apoptosis] (dashed line; PMID 18174154, 10203277)
- RASSF1 stimulates STK3 (PMID 19962312, 17889669, 21199877)
- STK3 stimulates LATS1 (PMID 15688006)
- LATS1 stimulates YAP1 (PMID 18158288)
- YAP1 stimulates p73 (TP73) [nucleus] (PMID 19788416, 17889669)
- MDM2 [nucleus] -| KAT5 [nucleus] (PMID 16904321)
- MDM2 [nucleus] -| TP53 [nucleus] (stimulated by TRIM28 [nucleus]; PMID 12167711, 15364927, 15838523, 20639885, 19579266)
- MDM2 [nucleus] catalyses MDM2:ARF (CDKN2A) complex (PMID 16915296)
- KAT5 [nucleus] stimulates ATM [nucleus] (PMID 16141325)
- KAT5 [nucleus] catalyses ACTL6A:KAT5 complex
- MDM2:ARF (CDKN2A) complex stimulates TP53 [nucleus] (PMID 16915296)
- EXO1 [nucleus] -> [Damage processing] (dashed line; PMID 14636568, 11809771, 14676842)
- DNA DSBs [nucleus] stimulates PARP1 [nucleus]
- DNA DSBs [nucleus] is required for ATM [nucleus] (PMID 11454856, 10464290)
- DNA DSBs [nucleus] stimulates H2AX [nucleus] (PMID 16288057)
- PARP1 [nucleus] stimulates MRE11A [nucleus] (PMID 18025084)
- PARP1 [nucleus] stimulates ATM [nucleus] (PMID 17459151, 18025084, 17428792)
- MRE11A [nucleus] catalyses MRE11A:RAD50:NBN complex
- BRCA2 [nucleus] catalyses BRCA2:FANCD1 (BRCA2) complex
- FANCD1 (BRCA2) [nucleus] catalyses BRCA2:FANCD1 (BRCA2) complex
- ATR [nucleus] stimulates FANCD2 [nucleus] (dashed line; PMID 16943440)
- ATR [nucleus] stimulates CHK1 (CHEK1) [nucleus] (dashed line; PMID 10859164, 11090622, 15279789, 16431910, 12781359, 12766152, 16360315, 11390642, 15272308)
- ATR [nucleus] stimulates BRCA1 [nucleus] (dashed line; PMID 12773400, 17478428, 20936109)
- P (ATM) stimulates BID (PMID 16122425, 18662573, 16122426)
- BID -> [Cell cycle checkpoint activation] (dashed line; PMID 14583606)
- BID stimulates BAK1 (PMID 10950869)
- BID -> BAX [mitochondria] (dashed line; PMID 15574335)
- BAK1 -> [Apoptosis] (dashed line; PMID 17157251, 8521816)
- BAX [mitochondria] stimulates APAF1 (PMID 11709054)
- APAF1 modifies CASP9 (PMID 9488720, 9922454)
- CASP9 => APAF1:CASP9 complex
- APAF1:CASP9 complex stimulates CASP3 (PMID 9390557)
- CASP3 -> [Apoptosis] (dashed line; PMID 10608812, 9660939, 11931755, 9351817, 10672017, 11053413, 7596430, 9751706)
- ACTL6A [nucleus] stimulates ATM [nucleus] (PMID 16141325)
- ACTL6A [nucleus] catalyses ACTL6A:KAT5 complex
- CDK5 [nucleus] stimulates ATM [nucleus] (PMID 19151707)
- HSF1 [nucleus] stimulates DNA-PK (PRKDC) [nucleus] (PMID 12919958)
- ARF (CDKN2A) [nucleus] catalyses MDM2:ARF (CDKN2A) complex (PMID 16915296)
- ARF (CDKN2A) [nucleus] -> [Cell cycle arrest at G1 & G2] (dashed line)

Members (56): ATR, MCPH1, TP73, RAD51, BAX, ATM, E2F1, EXO1, KAT5, TP53BP1, STK3, RASSF1, SMC3, PRKDC, MRE11, PCNA, HSF1, MDC1, ACTL6A, CHEK1, APAF1, TP53, DCLRE1C, TRAF6, TERF2, UPF1, CASP9, CDK5, MDM2, BLM, RAD50, NBN, RAD52, NABP2, RAD17, BAK1, PARP1, BRCA2, CHEK2, TRIM28, SMC1A, LATS1, BRCA1, CDKN2A, BID, RAD9A, H2AX, CASP3, RNF8, RIF1, cdc27, CDC25C, ABL1, ATF2, YAP1, FANCD2

Linked pathways: Apoptosis; mRNA nonsense-mediated decay (NMD); M-Phase progression; Intra-S-phase checkpoint mediated arrest of cell cycle progression; NFkB activation; DNA repair; Cell cycle checkpoint activation; G2/M-phase checkpoint; Damage processing; Cell survival; Cell cycle arrest at G1 & G2
Diagram labels: Legend; Translocation path; Relation to path; Relation to path (intermediate steps not shown); Path to process; Stimulation path; Inhibition path; Intermediate paths not shown; Member of the group; ATM-TRAF6-cIAP1 module; MRN complex; NuA4 complex; ARF-MD2M complex
Notes on components:
- ATR: From Pathway: SPIKE 00003
- KAT5: Q92993 is the catalytic subunit of the NuA4 histone acetyltransferase complex.
Literature for components:
- MCPH1: PMID 12046007, 15199523, 15220350
- p73 (TP73): PMID 10203277, 18174154, 9802988, 10362363
- RAD51: PMID 26253028, 20413593, 12205100, 18417535
- BAX: PMID 8358790, 10228148, 11106734, 18948948
- E2F1: PMID 8964493, 7958836, 7969176, 8170954, 7838523, 12717439
- EXO1: PMID 9685493, 10364235, 11809771, 11842105
- KAT5: PMID 16141325, 14966270, 15310756
- TP53BP1: PMID 11331310, 12364621, 17553757, 12447382, 12697768, 12824158
- STK3: PMID 21104395, 21199877, 20212043, 19525978, 16930133, 15618521, 8566796
- RASSF1: PMID 21199877, 18566590, 16510573, 15949439, 14743218, 12024041, 11333291
- SMC3: PMID 11076961, 19907496, 19629043, 23361318
- DNA-PK (PRKDC): PMID 9435225, 14734805, 7671312, 7594449
- MRE11A: PMID 15064416, 11741547, 9705271, 9651580
- PCNA: PMID 2882507, 2565339, 17115032
- HSF1: PMID 16278218, 11583998, 9121459, 8946918, 11447121
- MDC1: PMID 14695167, 12607003, 15201865, 15377652
- ACTL6A: PMID 14966270
- CHK1 (CHEK1): PMID 18317453, 18510930, 15650047, 15659650, 14988723, 14559997, 12676925, 12676583, 11821419, 9278511
- [Apoptosis]: PMID 14634621, 14561771, 4561027, 15218528
- APAF1: PMID 9267021, 10364241, 11389439, 12149244
- TP53: PMID 4006916, 2946935, 3025664, 8632903
- DCLRE1C: PMID 15936993, 15811628, 15456891, 15574327, 15468306, 15071507, 11336668
- [mRNA nonsense-mediated decay (NMD)]: PMID 21042587, 21149266, 23083810, 23467123
- TRAF6: PMID 12140561, 11057907, 8837778
- TERF2: PMID 9476899, 16166375, 20655466
- UPF1: PMID 11163187, 10999600, 19556969
- CASP9: PMID 9812896, 12782307, 16689829, 17899380
- CDK5: PMID 24235147, 21044075, 20826806, 17611284, 17591690, 20061803
- MDM2: PMID 15315825, 9450543, 10722742
- [Intra-S-phase checkpoint mediated arrest of cell cycle progression]: PMID 23333306
- BLM: PMID 7585968, 9388480, 11916980
- Cohesin: PMID 11076961, 11877376, 16438930, 17102637, 19468298, 19629043
- RAD50: PMID 12384589, 11741547, 10888888, 9651580
- MCPH1: PMID 15220350, 16479174, 22139841, 22154951, 22908299
- RAD52: PMID 21804533, 19338310, 12883740, 12750383, 12370410, 12191481, 17525332, 12379650, 10673031, 7526206, 7774019
- OBFC2B (NABP2): PMID 18449195, 19605351, 19683501
- RAD17: PMID 15235112, 15538388, 14500819, 11687627, 11418864, 10208430
- BAK1: PMID 7715730, 7715731, 8521816
- PARP1: PMID 27257257, 23230272, 18172500
- CHK2 (CHEK2): PMID 10097108, 9889122, 15279791, 17715138, 18317453
- TRIM28: PMID 8769649, 17178852, 16862143, 17704056, 20858735
- SMC1A: PMID 11877377, 12199140, 15640246, 18832153, 23638217
- LATS1: PMID 18158288, 15220930, 15122335
- BRCA1: PMID 11836499, 23680151, 20364141, 7545954, 7939630, 12215251, 23200932, 23747889, 23802008, 23519070, 23388117, 22991823, 22522501
- ARF (CDKN2A): PMID 18305112, 15989956, 15567177, 15361825, 14636574, 11314011, 11314038
- ATM: PMID 9735376, 9363685, 8589678, 8665503, 9199932, 7792600, 8521392, 8969240, 9050866
- BID: PMID 16582605, 12207176, 8918887
- RAD9A: PMID 23788429, 20305300
- H2AX: PMID 22704343, 20493860, 19707781, 18804552, 17622968, 12963833
- [DNA repair]: PMID 22743550, 21737170, 21329706, 20004154, 7488937
- CASP3: PMID 7983002, 15003516, 9045680, 11550094, 11931755, 12576443
- RNF8: PMID 18001824, 21857671, 18001825
- RIF1: PMID 15342490, 15583028, 19483192
- [Cell cycle checkpoint activation]: PMID 20515729, 20006736, 16903208, 21963855, 22083606
- [G2/M-phase checkpoint]: PMID 7606819, 9052673, 17088560
- DNA polymerase delta tetramer (cdc27): PMID 9518481, 16464007
- CDC25C: PMID 2195549, 12857880, 17097061
- ABL1: PMID 9037071, 11114745, 15686624, 20841568
- ATF2: PMID 22260696, 18677098, 17935492
- YAP1: PMID 25778702, 21364637, 18280240, 17974916
- FANCD2: PMID 19465921, 15650050, 15671039, 15454491, 15377654, 15115758, 15314022, 12086603, 12239151, 11239454
References:
- Nourani A et al. (2001) Role of an ING1 growth regulator in transcriptional activation and targeted histone acetylation by the NuA4 complex. Mol Cell Biol. PMID 11604499
- Lu PY et al. (2009) NuA4 and SWR1-C: two chromatin-modifying complexes with overlapping functions and components. Biochem Cell Biol. PMID 19898529
- Jowsey P et al. (2007) Characterisation of the sites of DNA damage-induced 53BP1 phosphorylation catalysed by ATM and ATR. DNA Repair(Amst). PMID 17553757
- Ohashi A et al. (2005) Fanconi anemia complementation group D2 (FANCD2) functions independently of BRCA2- and RAD51-associated homologous recombination in response to DNA damage. J Biol Chem. PMID 15671039
- Zou H et al. (1997) Apaf-1, a human protein homologous to C. elegans CED-4, participates in cytochrome c-dependent activation of caspase-3. Cell. PMID 9267021
- Iyer RR et al. (2006) DNA mismatch repair: functions and mechanisms. Chem Rev. PMID 16464007
- Nicholson DW et al. (1995) Identification and inhibition of the ICE/CED-3 protease necessary for mammalian apoptosis. Nature. PMID 7596430
- Yavuzer U et al. (1998) DNA end-independent activation of DNA-PK mediated via association with the DNA-binding protein C1D. Genes Dev. PMID 9679063
- Kline MP et al. (1997) Repression of the heat shock factor 1 transcriptional activation domain is modulated by constitutive phosphorylation. Mol Cell Biol. PMID 9121459
- Moroni MC et al. (2001) Apaf-1 is a transcriptional target for E2F and p53. Nat. Cell Biol.. PMID 11389439
- Sabatel H et al. (2011) Importance of PIKKs in NF-κB activation by genotoxic stress. Biochem Pharmacol. PMID 21872579
- Yang X et al. (2004) LATS1 tumour suppressor affects cytokinesis by inhibiting LIMK1. Nat Cell Biol. PMID 15220930
- Floquet C et al. (2011) Rescue of non-sense mutated p53 tumor suppressor gene by aminoglycosides. Nucleic Acids Res. PMID 21149266
- Legube G et al. (2004) Role of the histone acetyl transferase Tip60 in the p53 pathway. J Biol Chem. PMID 15310756
- Morgan MA et al. (2015) Molecular Pathways: Overcoming Radiation Resistance by Targeting DNA Damage Response Pathways. Clin Cancer Res. PMID 26133775
- Zinkel SS et al. (2005) A role for proapoptotic BID in the DNA-damage response. Cell. PMID 16122425
- Burbee DG et al. (2001) Epigenetic inactivation of RASSF1A in lung and breast cancers and malignant phenotype suppression. J Natl Cancer Inst. PMID 11333291
- Clerici M et al. (2009) Unusual bipartite mode of interaction between the nonsense-mediated decay factors, UPF1 and UPF2. EMBO J. PMID 19556969
- Bhoumik A et al. (2005) ATM-dependent phosphorylation of ATF2 is required for the DNA damage response. Mol Cell. PMID 15916964
- Xiao Z et al. (2003) Chk1 mediates S and G2 arrests through Cdc25A degradation in response to DNA-damaging agents. J Biol Chem. PMID 12676925
- Takahashi M et al. (1998) Proteolytic activation of PKN by caspase-3 or related protease during apoptosis. Proc Natl Acad Sci U S A. PMID 9751706
- Vermeulen K et al. (2003) The cell cycle: a review of regulation, deregulation and therapeutic targets in cancer. Cell Prolif. PMID 12814430
- O'Neill T et al. (2002) Determination of substrate motifs for human Chk1 and hCds1/Chk2 by the oriented peptide library approach. J Biol Chem. PMID 11821419
- Watrin E et al. (2009) The cohesin complex is required for the DNA damage-induced G2/M checkpoint in mammalian cells. EMBO J. PMID 19629043
- Johnson DG et al. (1994) Autoregulatory control of E2F1 expression in response to positive and negative regulators of cell cycle progression. Genes Dev. PMID 7958836
- Kao J et al. (2006) gamma-H2AX as a therapeutic target for improving the efficacy of radiation therapy. Curr Cancer Drug Targets. PMID 16712457
- Buheitel J et al. (2013) Prophase pathway-dependent removal of cohesin from human chromosomes requires opening of the Smc3-Scc1 gate. EMBO J. PMID 23361318
- Pichierri P et al. (2004) The DNA crosslink-induced S-phase checkpoint depends on ATR-CHK1 and ATR-NBS1-FANCD2 pathways. EMBO J. PMID 14988723
- Lavin MF et al. (2015) ATM-Dependent Phosphorylation of All Three Members of the MRN Complex: From Sensor to Adaptor. Biomolecules. PMID 26512707
- Oltvai ZN et al. (1993) Bcl-2 heterodimerizes in vivo with a conserved homolog, Bax, that accelerates programmed cell death. Cell. PMID 8358790
- Ma Y et al. (2005) The Artemis:DNA-PKcs endonuclease cleaves DNA loops, flaps, and gaps. DNA Repair (Amst). PMID 15936993
- Genschel J et al. (2003) Mechanism of 5'-directed excision in human mismatch repair. Mol Cell. PMID 14636568
- Wilson DM 3rd et al. (1998) Hex1: a new human Rad2 nuclease family member with homology to yeast exonuclease 1. Nucleic Acid Res. PMID 9685493
- Wang SC et al. (2006) Tyrosine phosphorylation controls PCNA function through protein stability. Nat Cell Biol. PMID 17115032
- Shivakumar L et al. (2002) The RASSF1A tumor suppressor blocks cell cycle progression and inhibits cyclin D1 accumulation. Mol Cell Biol. PMID 12024041
- de Lange T (2005) Shelterin: the protein complex that shapes and safeguards human telomeres. Genes Dev. PMID 16166375
- Doyon Y et al. (2004) Structural and functional conservation of the NuA4 histone acetyltransferase complex from yeast to humans. Mol Cell Biol. PMID 14966270
- Park Y et al. (2011) Mammalian MST2 kinase and human Salvador activate and reduce estrogen receptor alpha in the absence of ligand. J Mol Med (Berl). PMID 21104395
- Wang B et al. (2002) 53BP1, a mediator of the DNA damage checkpoint. Science. PMID 12364621
- Brown KD et al. (1997) The ataxia-telangiectasia gene product, a constitutively expressed nuclear protein that is not up-regulated following genome damage. Proc Natl Acad Sci USA. PMID 9050866
- Taleei R et al. . PMID 25813721
- Malladi S et al. (2009) The Apaf-1*procaspase-9 apoptosome complex functions as a proteolytic-based molecular timer. EMBO J. PMID 19494828
- Bekker-Jensen S et al. (2005) Dynamic assembly and sustained retention of 53BP1 at the sites of DNA damage are controlled by Mdc1/NFBD1. J Cell Biol. PMID 16009723
- Tewari M et al. (1995) Yama/CPP32 beta, a mammalian homolog of CED-3, is a CrmA-inhibitable protease that cleaves the death substrate poly(ADP-ribose) polymerase. Cell. PMID 7774019
- Franks TM et al. (2010) Upf1 ATPase-dependent mRNP disassembly is required for completion of nonsense- mediated mRNA decay. Cell. PMID 21145460
- Vorechovský I et al. (1996) The ATM gene and susceptibility to breast cancer: analysis of 38 breast tumors reveals no evidence for mutation. Cancer Res. PMID 8665503
- Zhu XD et al. (2000) Cell-cycle-regulated association of RAD50/MRE11/NBS1 with TRF2 and human telomeres. Nat Genet. PMID 10888888
- Yuan ZM et al. (1997) Inhibition of phosphatidylinositol 3-kinase by c-Abl in the genotoxic stress response. J Biol Chem. PMID 9295282
- Lee Bi BI et al. (2002) Molecular interactions of human Exo1 with DNA. Nucleic Acid Res. PMID 11842105
- Gross A (2006) BID as a double agent in cell life and death. Cell Cycle. PMID 16582605
- Bauerschmidt C et al. (2011) Cohesin phosphorylation and mobility of SMC1 at ionizing radiation-induced DNA double-strand breaks in human cells. Exp Cell Res. PMID 21056556
- Poyurovsky MV et al. (2010) The C terminus of p53 binds the N-terminal domain of MDM2. Nat Struct Mol Biol. PMID 20639885
- Slee EA et al. (1999) Ordering the cytochrome c-initiated caspase cascade: hierarchical activation of caspases-2, -3, -6, -7, -8, and -10 in a caspase-9-dependent manner. J Cell Biol. PMID 9922454
- Graves PR et al. (2000) The Chk1 protein kinase and the Cdc25C regulatory pathways are targets of the anticancer agent UCN-01. J Biol Chem. PMID 10681541
- Chittenden T et al. (1995) Induction of apoptosis by the Bcl-2 homologue Bak. Nature. PMID 7715730
- Suzuki M et al. (2000) Structure of Bax: coregulation of dimer formation and intracellular localization. Cell. PMID 11106734
- Gozdecka M et al. (2012) The roles of ATF2 (activating transcription factor 2) in tumorigenesis. Biochem Soc Trans. PMID 22260696
- Warmerdam DO et al. (2010) Dealing with DNA damage: relationships between checkpoint and repair pathways. Mutat Res. PMID 20006736
- Gregson HC et al. (2002) Localization of human SMC1 protein at kinetochores. Chromosome Res. PMID 12199140
- Bradley MO (1981) Double-strand breaks in DNA caused by repair of damage due to ultraviolet light. J Supramol Struct Cell Biochem. PMID 6273595
- Hussain S et al. (2004) Direct interaction of FANCD2 with BRCA2 in DNA damage response pathways. Hum Mol Genet. PMID 15115758
- Zhang J. (2013) The role of BRCA1 in homologous recombination repair in response to replication stress: significance in tumorigenesis and cancer therapy. Cell Biosci. PMID 23388117
- Riley T et al. (2008) Transcriptional control of human p53-regulated genes. Nat Rev Mol Cell Biol. PMID 18431400
- Pérez-Ortín JE et al. (2013) Eukaryotic mRNA decay: methodologies, pathways, and links to other stages of gene expression. J Mol Biol. PMID 23467123
- Pannicke U et al. (2004) Functional and biochemical dissection of the structure-specific nuclease ARTEMIS. EMBO J. PMID 15071507
- Sanchez Y et al. (1997) Conservation of the Chk1 checkpoint pathway in mammals: linkage of DNA damage to Cdk regulation through Cdc25. Science. PMID 9278511
- Lamb, P et al. (1986) Characterization of the human p53 gene. Mol Cell Biol. PMID 2946935
- Bhoumik A et al. (2007) ATF2 on the double - activating transcription factor and DNA damage response protein. Pigment Cell Res. PMID 17935492
- Sapountzi V et al. (2006) Cellular functions of TIP60. Int J Biochem Cell Biol. PMID 16698308
- Suzuki H et al. (2005) The ARF tumor suppressor inhibits BCL6-mediated transcriptional repression. Biochem Biophys Res Commun. PMID 15567177
- Saleh A et al. (1999) Cytochrome c and dATP-mediated oligomerization of Apaf-1 is a prerequisite for procaspase-9 activation. JBC. PMID 10364241
- Tomimatsu N et al. (2009) Distinct roles of ATR and DNA-PKcs in triggering DNA damage responses in ATM-deficient cells. EMBO Rep. PMID 19444312
- Singleton MR et al. (2002) Structure of the single-strand annealing domain of human RAD52 protein. Proc Natl Acad Sci U S A. PMID 12370410
- Wei MC et al. (2000) tBID, a membrane-targeted death ligand, oligomerizes BAK to release cytochrome c. Genes Dev. PMID 10950869
- Ward JF (1991) DNA damage and repair. Basic Life Sci. PMID 1811480
- Chan EH et al. (2005) The Ste20-like kinase Mst2 activates the human large tumor suppressor kinase Lats1. Oncogene. PMID 15688006
- Chittenden T et al. (1995) A conserved domain in Bak, distinct from BH1 and BH2, mediates cell death and protein binding functions. EMBO J. PMID 8521816
- Lalioti V et al. (2010) Cdk5, the multifunctional surveyor. Cell Cycle. PMID 20061803
- Tanaka H et al. (2005) DNA damage-induced phosphorylation of the human telomere-associated protein TRF2. Proc Natl Acad Sci U S A. PMID 16223874
- Li X et al. (2010) SUMOylation of the transcriptional co-repressor KAP1 is regulated by the serine and threonine phosphatase PP1. Sci Signal. PMID 20424263
- Shiloh Y (2003) ATM and related protein kinases: safeguarding genome integrity. Nat Rev Cancer. PMID 12612651
- Filippini1 SE et al. (2013) Breast cancer genes: beyond BRCA1 and BRCA2. Front Biosci. PMID 23747889
- Soung YH et al. (2006) Mutational analysis of proapoptotic caspase-9 gene in common human carcinomas. APMIS. PMID 16689829
- Xu X et al. (2004) Microcephalin is a DNA damage response protein involved in regulation of CHK1 and BRCA1. JBC. PMID 15220350